VCAM signalling
Organism: Homo sapiens
Source: CellChatDB v2

Ligand -> receptor pairs (+ joins subunits):
1. ITGA4+ITGB1 -> VCAM1 (cell-cell contact; KEGG: hsa04514)
2. ITGA9+ITGB1 -> VCAM1 (cell-cell contact; KEGG: hsa04514)
3. ITGA4+ITGB7 -> VCAM1 (cell-cell contact; KEGG: hsa04514)
4. VCAM1 -> ITGAD+ITGB2 (cell-cell contact; PMID 9525279)

Ligand-side genes: ITGA4 (Integrin alpha-4); ITGA9 (Integrin alpha-9); ITGB1 (Integrin beta-1); ITGB7 (Integrin beta-7); VCAM1 (Vascular cell adhesion protein 1)
Receptor genes: ITGAD (Integrin alpha-D); ITGB2 (Integrin beta-2); VCAM1 (Vascular cell adhesion protein 1)